Kinetic measurements of one enzymatic reaction
Agaricus bisporus: monophenol monooxygenase (EC 1.14.18.1), PPO2 (O42713). Source: Betaxanthins as Substrates for Tyrosinase. An Approach to the Role of Tyrosinase in the Biosynthetic Pathway of Betalains (PMID 15805475).
  - forward direction; rate law Michaelis-Menten; pH 6, 25 °C; Km(Dopaxanthin) 8.43e-05 M, Vmax 1.583e-07 M s^-1, concentration(unknown compound) 0.0125 mg/ml, concentration(Dopaxanthin) 0 to 0.00015 M

Reaction: O2 + Dopaxanthin <-> 2 H2O + Dopaxanthinquinone (SABIO-RK)